Isooctane degradation pathway (EAWAG Biocatalysis/Biodegradation Database)

This pathway was started by Daniel Baron, University of Minnesota, BioC/MicE 5309, and completed by Carla Essenberg, University of Minnesota.
Isooctane (2,2,4-trimethylpentane) is a common component of gasoline which serves as the 100 point on the octane rating scale (Solano-Serena et al., 2004). Along with other branched alkanes, it is used to replace aromatic compounds in gasoline formulations in response to regulations limiting the release of the latter compounds. However, isooctane is itself toxic: in particular, numerous studies have shown that it causes kidney and liver damage in rats (for instance, Fowlie et al., 1987).
Its quaternary carbon group makes isooctane one of the most recalcitrant constituents of gasoline. Nonetheless, Mycobacterium austroafricanum IFP 2173 is able to use it as a sole carbon source (Solano-Serena et al., 2000). In addition to isooctane, this strain can degrade a variety of other hydrocarbons, including various n-alkanes, multimethyl-substituted isoalkanes, and monoaromatic hydrocarbons, and some ethers.
Solano-Serena et al. (2004) have identified several of the intermediates in isooctane metabolism by M. austroafricanum IFP 2173. Isooctane is oxidized to 2,4,4-trimethylpentanoate, which is then likely ligated to coenzyme A and converted to 2,4,4-trimethyl-3-oxopentanoyl-CoA via beta-oxidation. Cleavage of propanoyl-CoA yields pivalyl-CoA, whose corresponding free form, pivalate, was observed. Pivalate is mineralized by M. austroafricanum IFP 2173, but the mechanism of its degradation is not well understood, and is not shown here. The authors suggest a pathway producing isobutyrate followed by methylmalonate, both of which are mineralized by isooctane-grown cells, as a reasonable hypothesis.
Solano-Serena et al. (2004) also detected small amounts of 2,2-dimethyl-3-pentanone and, in some cultures, 3,3-dimethyl-2-butanone produced during isooctane degradation by M. austroafricanum IFP 2173. These compounds are probably products of a minor, dead-end pathway beginning with decarboxylation of 2,4,4-trimethyl-3-oxopentanoate.
Organisms known to start this pathway: Mycobacterium austroafricanum IFP 2173.

Reactions in order from the starting compound:
1. Isooctane (CC(C)CC(C)(C)C) + O2 + 2H+ + 2e- => 2,4,4-Trimethyl-1-pentanol (CC(CO)CC(C)(C)C) + H2O; catalysed by isooctane monooxygenase (EC 1.14.-.-); rule bt0333: aliphatic Methyl [H1] to primary Alcohol; reference: Solano-Serena F, Marchal R, Heiss S, Vandecasteele JP. J Appl Microbiol (2004) 97(3): 629-39.
2. 2,4,4-Trimethyl-1-pentanol (CC(CO)CC(C)(C)C) => 2,4,4-Trimethylpentanal (CC(CC(C)(C)C)C=O) + 2H+ + 2e-; catalysed by 2,4,4-trimethyl-1-pentanol dehydrogenase (EC 1.1.-.-); rule bt0001: primary Alcohol to Aldehyde; reference: Solano-Serena F, Marchal R, Heiss S, Vandecasteele JP. J Appl Microbiol (2004) 97(3): 629-39.
3. 2,4,4-Trimethylpentanal (CC(CC(C)(C)C)C=O) + H2O => 2,4,4-Trimethylpentanoate (CC(CC(C)(C)C)C([O-])=O) + 3H+ + 2e-; catalysed by 2,4,4-trimethylpentanal dehydrogenase (EC 1.2.-.-); rule bt0003: Aldehyde to Carboxylate; reference: Solano-Serena F, Marchal R, Heiss S, Vandecasteele JP. J Appl Microbiol (2004) 97(3): 629-39.
4. 2,4,4-Trimethylpentanoate (CC(CC(C)(C)C)C([O-])=O) + CoASH + ATP => 2,4,4-Trimethylpentanoyl-CoA (CC(CC(C)(C)C)C(=O)SCCNC(=O)CCNC(=O)C(O)C(C)(C)COP(O)(=O)OP(O)(=O)OCC1OC(C(O)C1OP(O)(O)=O)n1cnc2c(N)ncnc12) + OH- + ADP/AMP + Pi/PPi; catalysed by 2,4,4-trimethylpentanoate-CoA ligase (EC 6.2.1.-); reference: Solano-Serena F, Marchal R, Heiss S, Vandecasteele JP. J Appl Microbiol (2004) 97(3): 629-39.
5. 2,4,4-Trimethylpentanoyl-CoA (CC(CC(C)(C)C)C(=O)SCCNC(=O)CCNC(=O)C(O)C(C)(C)COP(O)(=O)OP(O)(=O)OCC1OC(C(O)C1OP(O)(O)=O)n1cnc2c(N)ncnc12) => 2,4,4-Trimethylpent-2-enoyl-CoA (C\C(=C/C(C)(C)C)C(=O)SCCNC(=O)CCNC(=O)[C@H](O)C(C)(C)COP(O)(=O)OP(O)(=O)OC[C@H]1O[C@H]([C@H](O)[C@@H]1OP(O)(O)=O)n1cnc2c(N)ncnc12) + 2H+ + 2e-; catalysed by 2,4,4-trimethylpentanoyl-CoA dehydrogenase (EC 1.3.-.-); rule bt0341: 2-Methyl or 2,3-unsubstituted-alkyl-CoA derivative to 2,3-Didehydroalkyl-CoA derivative; reference: Solano-Serena F, Marchal R, Heiss S, Vandecasteele JP. J Appl Microbiol (2004) 97(3): 629-39.
6. 2,4,4-Trimethylpent-2-enoyl-CoA (C\C(=C/C(C)(C)C)C(=O)SCCNC(=O)CCNC(=O)[C@H](O)C(C)(C)COP(O)(=O)OP(O)(=O)OC[C@H]1O[C@H]([C@H](O)[C@@H]1OP(O)(O)=O)n1cnc2c(N)ncnc12) + H2O => 2,4,4-Trimethyl-3-hydroxypentanoyl-CoA (CC(C(O)C(C)(C)C)C(=O)SCCNC(=O)CCNC(=O)[C@H](O)C(C)(C)COP(O)(=O)OP(O)(=O)OC[C@H]1O[C@H]([C@H](O)[C@@H]1OP(O)(O)=O)n1cnc2c(N)ncnc12); catalysed by 2,4,4-trimethylpent-2-enoyl-CoA hydratase (EC 4.2.1.-); rule bt0335: trans-D2-Enoyl-CoA to 3-Hydroxyacyl-CoA; reference: Solano-Serena F, Marchal R, Heiss S, Vandecasteele JP. J Appl Microbiol (2004) 97(3): 629-39.
7. 2,4,4-Trimethyl-3-hydroxypentanoyl-CoA (CC(C(O)C(C)(C)C)C(=O)SCCNC(=O)CCNC(=O)[C@H](O)C(C)(C)COP(O)(=O)OP(O)(=O)OC[C@H]1O[C@H]([C@H](O)[C@@H]1OP(O)(O)=O)n1cnc2c(N)ncnc12) => 2,4,4-Trimethyl-3-oxopentanoyl-CoA (CC(C(=O)SCCNC(=O)CCNC(=O)[C@H](O)C(C)(C)COP(O)(=O)OP(O)(=O)OC[C@H]1O[C@H]([C@H](O)[C@@H]1OP(O)(O)=O)n1cnc2c(N)ncnc12)C(=O)C(C)(C)C) + 2H+ + 2e-; catalysed by 2,4,4-trimethyl-3-hydroxypentanoyl-CoA dehydrogenase (EC 1.1.-.-); rule bt0336: 3-Hydroxyacyl-CoA to 3-Ketoacyl-CoA; reference: Solano-Serena F, Marchal R, Heiss S, Vandecasteele JP. J Appl Microbiol (2004) 97(3): 629-39.
8. 2,4,4-Trimethyl-3-oxopentanoyl-CoA (CC(C(=O)SCCNC(=O)CCNC(=O)[C@H](O)C(C)(C)COP(O)(=O)OP(O)(=O)OC[C@H]1O[C@H]([C@H](O)[C@@H]1OP(O)(O)=O)n1cnc2c(N)ncnc12)C(=O)C(C)(C)C) + CoA => Propanoyl-CoA (CCC(=O)SCCNC(=O)CCNC(=O)C(O)C(C)(C)COP(O)(=O)OP(O)(=O)OCC1OC(C(O)C1OP(O)(O)=O)n1cnc2c(N)ncnc12) + Pivalyl-CoA (CC(C)(C)C(=O)SCCNC(=O)CCNC(=O)C(O)C(C)(C)COP(O)(=O)OP(O)(=O)OCC1OC(C(O)C1OP(O)(O)=O)n1cnc2c(N)ncnc12); catalysed by 2,4,4-trimethyl-3-oxopentanoyl-CoA 2-C-propanoyl transferase (EC 2.3.1.-); rule bt0338: 1-Methyl-2-oxo CoA derivative to Acetyl CoA derivative; reference: Solano-Serena F, Marchal R, Heiss S, Vandecasteele JP. J Appl Microbiol (2004) 97(3): 629-39.
9. 2,4,4-Trimethyl-3-oxopentanoyl-CoA (CC(C(=O)SCCNC(=O)CCNC(=O)[C@H](O)C(C)(C)COP(O)(=O)OP(O)(=O)OC[C@H]1O[C@H]([C@H](O)[C@@H]1OP(O)(O)=O)n1cnc2c(N)ncnc12)C(=O)C(C)(C)C) + OH- => 2,4,4-Trimethyl-3-oxopentanoate (CC(C([O-])=O)C(=O)C(C)(C)C) + CoASH; catalysed by 2,4,4-trimethyl-3-oxopentanoyl-CoA thioesterase (EC 3.1.2.-); reference: Solano-Serena F, Marchal R, Heiss S, Vandecasteele JP. J Appl Microbiol (2004) 97(3): 629-39.
10. 2,4,4-Trimethyl-3-oxopentanoate (CC(C([O-])=O)C(=O)C(C)(C)C) + H+ => 2,2-Dimethyl-3-pentanone (CCC(=O)C(C)(C)C) + CO2; catalysed by 2,4,4-trimethyl-3-oxopentanoate decarboxylase (EC 4.1.1.-); rule bt0051: 2- or 3- substituted Carboxylate to RH + CO2; reference: Solano-Serena F, Marchal R, Heiss S, Vandecasteele JP. J Appl Microbiol (2004) 97(3): 629-39.
11. 2,2-Dimethyl-3-pentanone (CCC(=O)C(C)(C)C) + O2 + 2H+ + 2e- => 1-Hydroxy-4,4-dimethylpentan-3-one (CC(C)(C)C(=O)CCO) + H2O; catalysed by pinacolone 5-monooxygenase (EC 1.14.-.-); rule bt0334: aliphatic Methyl [H2] to primary Alcohol; reference: Solano-Serena F, Marchal R, Heiss S, Vandecasteele JP. J Appl Microbiol (2004) 97(3): 629-39.
12. 1-Hydroxy-4,4-dimethylpentan-3-one (CC(C)(C)C(=O)CCO) => 4,4-Dimethyl-3-oxopentanal (CC(C)(C)C(=O)CC=O) + 2H+ + 2e-; catalysed by 1-hydroxy-4,4-dimethylpentan-3-one dehydrogenase (EC 1.1.-.-); rule bt0001: primary Alcohol to Aldehyde; reference: Solano-Serena F, Marchal R, Heiss S, Vandecasteele JP. J Appl Microbiol (2004) 97(3): 629-39.
13. 4,4-Dimethyl-3-oxopentanal (CC(C)(C)C(=O)CC=O) + H2O => 4,4-Dimethyl-3-oxopentanoate (CC(C)(C)C(=O)CC([O-])=O) + 3H+ + 2e-; catalysed by 4,4-dimethyl-3-oxopentanal dehydrogenase (EC 1.2.-.-); rule bt0003: Aldehyde to Carboxylate; reference: Solano-Serena F, Marchal R, Heiss S, Vandecasteele JP. J Appl Microbiol (2004) 97(3): 629-39.
14. 4,4-Dimethyl-3-oxopentanoate (CC(C)(C)C(=O)CC([O-])=O) + H+ => 3,3-Dimethyl-2-butanone (CC(=O)C(C)(C)C) + CO2; catalysed by 4,4-dimethyl-3-oxopentanoate decarboxylase (EC 4.1.1.-); rule bt0051: 2- or 3- substituted Carboxylate to RH + CO2; reference: Solano-Serena F, Marchal R, Heiss S, Vandecasteele JP. J Appl Microbiol (2004) 97(3): 629-39.

Text map:
                   Isooctane
     Mycobacterium austroafricanum IFP 2173
                       |
                       |
                       | isooctane
                       | monooxygenase
                       |
                       |
                       v
          2,4,4-Trimethyl-1-pentanol
                       |
                       |
                       | 2,4,4-trimethyl-1-pentanol
                       | dehydrogenase
                       |
                       |
                       v
            2,4,4-Trimethylpentanal
                       |
                       |
                       | 2,4,4-trimethylpentanal
                       | dehydrogenase
                       |
                       |
                       v
           2,4,4-Trimethylpentanoate
                       |
                       |
                       | 2,4,4-trimethylpentanoate-
                       | CoA ligase
                       |
                       |
                       v
         2,4,4-Trimethylpentanoyl-CoA
                       |
                       |
                       | 2,4,4-trimethylpentanoyl-
                       | CoA dehydrogenase
                       |
                       |
                       v
        2,4,4-Trimethylpent-2-enoyl-CoA
                       |
                       |
                       | 2,4,4-trimethylpent-2-enoyl-
                       | CoA hydratase
                       |
                       |
                       v
    2,4,4-Trimethyl-3-hydroxypentanoyl-CoA
                       |
                       |
                       | 2,4,4-trimethyl-3-hydroxy-
                       | pentanoyl-CoA dehydrogenase
                       |
                       |
                       v
       2,4,4-Trimethyl-3-oxopentanoyl-CoA ----------------------+
                       |                                        |
                       |                                        |
                       | 2,4,4-trimethyl-                       | 2,4,4-trimethyl-
                       | 3-oxopentanoyl-CoA                     | 3-oxopentanoyl-CoA
                       | 2-C-propanoyl                          | thioesterase
                       | transferase                            |
                       |                                        |
                       |                                        |
                       v                                        v
         Pivalyl-CoA   +   Propanoyl-CoA         2,4,4-Trimethyl-3-oxopentanoate
              |                  |                              |
              |                  |                              |
              |                  |                              | 2,4,4-trimethyl-
              |                  |                              | 3-oxopentanoate
              v                  v                              | decarboxylase
            to the          Intermediary                        |
         Pivalic Acid        Metabolism                         |
           Pathway             (KEGG)                           v
                                                     2,2-Dimethyl-3-pentanone
                                                                |
                                                                |
                                                                | pinacolone
                                                                | 5-monooxygenase
                                                                |
                                                                |
                                                                v
                                                1-Hydroxy-4,4-dimethylpentan-3-one
                                                                |
                                                                |
                                                                | 1-hydroxy-4,4-dimethyl
                                                                | pentan-3-one
                                                                | dehydrogenase
                                                                |
                                                                |
                                                                v
                                                    4,4-Dimethyl-3-oxopentanal
                                                                |
                                                                |
                                                                | 4,4-dimethyl-
                                                                | 3-oxopentanal
                                                                | dehydrogenase
                                                                |
                                                                |
                                                                v
                                                   4,4-Dimethyl-3-oxopentanoate
                                                                |
                                                                |
                                                                | 4,4-dimethyl-
                                                                | 3-oxpentanoate
                                                                | decarboxylase
                                                                |
                                                                |
                                                                v
                                                     3,3-Dimethyl-2-butanone